Complex: Muscle cell-specific SWI/SNF ATP-dependent chromatin remodeling complex, ACTL6B-ARID1A-SMARCA2 variant
Organism: Homo sapiens
Complex Portal accession: CPX-1225
Also called: muscle cell-specific SWI/SNF ATP-dependent chromatin remodelling complex; muscle cell-specific mammalian SWI/SNF complex; muscle cell-specific SWI/SNF ATP-dependent chromatin remodeling complex; muscle cell-specific BAF ATP-dependent chromatin remodelling complex; muscle cell-specific Brahma complex; muscle cell-specific SWI/SNF complex; muscle cell-specific SWItch/Sucrose Non-Fermentable complex; muscle cell-specific BAF complex; muscle cell-specific BRG1-associated factors complex; muscle cell-specific BRM-associated factors complex; muscle cell-specific mSWI/SNF complex

An ATP-dependent chromatin remodeling complex which is recruited to promoters and enhancers of target genes in muscle cells and alters chromatin structure. The precise process is undefined but the complex appears to reduce the superhelicity of the promoter region DNA around nucleosomes and may produce short DNA loops that are detached from the the nucleosomes, enabling access to the promoter region for a range of transcription factors and the pre-initiation complex (PIC). The complex also plays a role in double-strand break and nucleotide excision repair mechanisms and in the decatenation of newly replicated sister chromatids, a requirement for proper chromosome segregation during mitosis. Also targeted to chromatin by phosphatidylinositol-4,5-bisphosphate which promotes the complex binding to actin filaments. The complex additionally interacts with a range of nuclear receptors and the vitamin D receptor (VDR, P11473) via SMARCD subunits. SWI/SNF complexes containing DPF3 are specific to muscle cells where they play an essential role in the development of heart and skeletal muscle cells. Also found in brown adipocytes where they regulate gene-expression of brown fat-selective genes. Acts as transcriptional repressor of neuronal genes in non-neuronal cells by interacting with the REST repressor complex and histone deacetylases (HDACs). In this variant of the complex transcriptional repression is probably driven by the presence of the ARID1A subunit. The SWI/SNF complexes have been reported as consisting of 8 to 14 subunits. It is likely that the two ATPases, SMARCA2/BRM (this complex) and SMARCA4/BRG1 (CPX-1226) do not co-occur in the same complex. SMARCD1 (BAF60A) and SMARCD2 (BAF60B) also may not co-occur. The following proteins may be associated with SWI/SNF (BAF) complex variants, with one or more from each family present in any given complex: DPF2/BAF45D (Q92785), BRD9 (Q9H8M2), SS18 (Q15532), BCL11A (Q9H165), BCL11B (Q9C0K0), BCL7A (Q4VC05), BCL7B (Q9BQE9), BCL7C (Q8WUZ0). Mutations in several subunits affect tissue and developmental processes such as nervous system and cardiac development and maintenance of pluripotency resulting in tumorigenesis or the development of intellectual disorders.

Properties: MW approximately 2 MDa. May contain 2 instances of each subunit as calculated total MW for all subunits is approximately 1 MDa. While the complex is recruited to chromatin by lineage-specific transcription factors it also binds directly to the DNA via several of its subunits, such as ARID1A, SMARCB1 and SMARCE1. SMARCE1 also has DNA binding-bending activity. DPF3 specifically binds acetylated histones 3 and 4: H3K14ac, H3K9ac, H4K5ac, h4K8ac, H4K12ac and H4K16ac.

Gene Ontology: regulation of G1/S transition of mitotic cell cycle (GO:2000045); positive regulation of double-strand break repair (GO:2000781); regulation of nucleotide-excision repair (GO:2000819); brahma complex (GO:0035060); chromatin remodeling (GO:0006338); double-stranded DNA binding (GO:0003690); ATPase activity (GO:0016887); chromatin (GO:0000785); regulation of mitotic metaphase/anaphase transition (GO:0030071); ATP binding (GO:0005524); DNA binding, bending (GO:0008301); phosphatidylinositol-4,5-bisphosphate binding (GO:0005546); positive regulation of cell differentiation (GO:0045597); regulation of transcription from RNA polymerase II promoter (GO:0006357); regulation of G0 to G1 transition (GO:0070316); positive regulation of myoblast differentiation (GO:0045663); ATPase-dependent chromatin remodeler activity (GO:0140658)

Components:
1. ARID1A (AT-rich interactive domain-containing protein 1A, UniProt O14497)
2. ACTL6B (Actin-like protein 6B, UniProt O94805)
3. SMARCA2 (SWI/SNF-related matrix-associated actin-dependent regulator of chromatin subfamily A member 2, UniProt P51531)
4. ACTB (Actin, cytoplasmic 1, UniProt P60709)
5. SMARCB1 (SWI/SNF-related matrix-associated actin-dependent regulator of chromatin subfamily B member 1, UniProt Q12824)
6. SMARCD3 (SWI/SNF-related matrix-associated actin-dependent regulator of chromatin subfamily D member 3, UniProt Q6STE5)
7. SMARCC2 (SWI/SNF complex subunit SMARCC2, UniProt Q8TAQ2)
8. DPF3 (Zinc finger protein DPF3, UniProt Q92784)
9. SMARCC1 (SWI/SNF complex subunit SMARCC1, UniProt Q92922)
10. SMARCD2 (SWI/SNF-related matrix-associated actin-dependent regulator of chromatin subfamily D member 2, UniProt Q92925)
11. SMARCE1 (SWI/SNF-related matrix-associated actin-dependent regulator of chromatin subfamily E member 1, UniProt Q969G3)
12. SMARCD1 (SWI/SNF-related matrix-associated actin-dependent regulator of chromatin subfamily D member 1, UniProt Q96GM5)

Disease: Coffin-Siris syndrome (CSS) [MONDO:0015452]: a rare congenital multi-systemic genetic disorder characterized by aplasia or hypoplasia of the distal phalanx or nail of the fifth digit, developmental delay, intellectual disability, coarse facial features, and other variable clinical manifestations.; Intellectual disability-sparse hair-brachydactyly syndrome [MONDO:0011053]: a very rare condition of unknown etiology consisting of short stature, hypotrichosis, brachydactyly with cone-shaped epiphyses, epilepsy and severe mental delay. After the initial delineation of this syndrome by Nicolaides and Baraitser in 1993, only five more patients were published in the literature up to now.; Cancer [MONDO:0004992]: a variety of mutations in several subunits can cause a wide range of cancers. Mutations in the BGM homologue BRG1 (P51532) are particularly linked to tumorigenesis.
EC: 3.6.4
PDB structures: 5gjk
Evidence: biological system reconstruction evidence based on inference from background scientific knowledge used in manual assertion (ECO:0005547)
References: PMID 11790558, PMID 18809673, PMID 23644491, PMID 11073988, PMID 9843504, PMID 28408647, PMID 10884406, PMID 9845365, PMID 12620226